MNXR189093: (S)-2-hydroxy-acid oxidase

Reaction: Reduced acceptor (MNXM1102420) + glyoxylate (MNXM69) = glycolate (MNXM222) + Acceptor (MNXM8975)
Not balanced or not checked.
Compounds:
- Reduced acceptor (MNXM1102420; sabiorkM:3063)
- glyoxylate (MNXM69; chebi:36655), C2HO3, charge -1, SMILES O=CC(=O)[O-]
- glycolate (MNXM222; chebi:29805), C2H3O3, charge -1, SMILES O=C([O-])CO
- Acceptor (MNXM8975; keggC:C00028)
EC numbers: 1.1.3.15 ((S)-2-hydroxy-acid oxidase)

The same reaction in each source database:
- SABIO-RK 908: Glycolate + Acceptor = Glyoxylate + Reduced acceptor
